PLEKHA1 (pleckstrin homology domain containing, family A (phosphoinositide binding specific) member 1)
Signalling relations curated in SPIKE. Organism: Homo sapiens.

Interacts with: MPDZ [PMID 11802782]; PTPN13 [PMID 14516276]